NR2E3 (nuclear receptor subfamily 2 group E member 3)
Homo sapiens, CollecTRI

Content: signed transcription factor to target gene interactions collected from curated and text-mined resources

Activated targets (4):
- CRX (cone-rod homeobox): ExTRI, GEREDB; PMID 15190009, 21813656
- ESR1 (estrogen receptor 1): ExTRI, NTNU curated, SIGNOR, TRRUST; PMID 22174013
- NRL (neural retina leucine zipper): ExTRI, GEREDB; PMID 15190009, 21813656
- RHO (rhodopsin): ExTRI, TRRUST; PMID 19898638, 20551322

Targets with no sign in the literature, counted as activated by default (11):
- HLA-E (major histocompatibility complex, class I, E): ExTRI; PMID 17612644
- NUPR1 (nuclear protein 1, transcriptional regulator): ExTRI, NTNU curated; PMID 21408158
- OTX2 (orthodenticle homeobox 2): ExTRI; PMID 21602925
- PIAS3 (protein inhibitor of activated STAT 3): ExTRI; PMID 19186166
- PRPH2 (peripherin 2): ExTRI; PMID 18763016
- RARRES2 (retinoic acid receptor responder 2): ExTRI, NTNU curated; PMID 21408158
- RCVRN (recoverin): ExTRI; PMID 21408158
- RGR (retinal G protein coupled receptor): ExTRI; PMID 21408158
- RLBP1 (retinaldehyde binding protein 1): ExTRI; PMID 10611353
- RS1 (retinoschisin 1): GEREDB; PMID 18927113
- TP53 (tumor protein p53): ExTRI; PMID 22025681
